Dantrolene
Rattus norvegicus, Comparative Toxicogenomics Database, MeSH D003620

Dantrolene results in decreased expression of protein:
- Capn1, Capn2, Capn3, Tnf (PMID 11236903)
- Atf4 (PMID 15921666)
- Lep (PMID 25051504)

Dantrolene results in decreased expression of mRNA:
- Capn1, Capn2, Capn3 (PMID 11236903)
- Ccl2 (PMID 25051504)

Dantrolene results in decreased phosphorylation of protein:
- Ddit3, Eif2ak3, Eif2s1 (PMID 15921666)

Dantrolene affects the expression of protein:
- Ccl5, Il10 (PMID 25051504)

Dantrolene results in increased expression of protein:
- Bcl2 (PMID 10854250)

Dantrolene results in decreased activity of protein:
- Edn1 (PMID 12628492)

Dantrolene affects the expression of mRNA:
- Il1b (PMID 25051504)

Interactions in context:
- Dantrolene inhibits the reaction [Doxorubicin results in increased activity of CASP3 protein] (PMID 17079870)
- Dantrolene inhibits the reaction [Tetrachlorodibenzodioxin results in increased activity of CYP1A1 protein] (PMID 18493746)
- Dantrolene inhibits the reaction [diphenylditelluride results in decreased phosphorylation of GFAP protein] (PMID 21863293)
- Dantrolene inhibits the reaction [diphenylditelluride results in increased phosphorylation of GFAP protein] (PMID 21879721)
- Dantrolene inhibits the reaction [Caffeine results in increased expression of MEF2A mRNA] (PMID 25093688)
- Dantrolene inhibits the reaction [Caffeine results in increased expression of MEF2A protein] (PMID 25093688)
- Dantrolene inhibits the reaction [Caffeine results in increased expression of MEF2C mRNA] (PMID 25093688)
- Dantrolene inhibits the reaction [Caffeine results in increased expression of MEF2C protein] (PMID 25093688)
- Dantrolene inhibits the reaction [Caffeine results in increased expression of MYH7 mRNA] (PMID 25093688)
- Dantrolene inhibits the reaction [diphenylditelluride results in decreased phosphorylation of NEFL protein] (PMID 21863293)
- Dantrolene inhibits the reaction [diphenylditelluride results in increased phosphorylation of NEFL protein] (PMID 21879721)
- Dantrolene inhibits the reaction [diphenylditelluride results in decreased phosphorylation of NEFM protein] (PMID 21863293)
- Dantrolene inhibits the reaction [diphenylditelluride results in increased phosphorylation of NEFM protein] (PMID 21879721)
- Dantrolene inhibits the reaction [Caffeine results in increased expression of NPPA mRNA] (PMID 25093688)
- Dantrolene inhibits the reaction [Caffeine results in increased expression of NPPB mRNA] (PMID 25093688)
- Dantrolene inhibits the reaction [Caffeine promotes the reaction [RYR2 protein results in increased secretion of Calcium]] (PMID 12887973)
- Dantrolene inhibits the reaction [diphenylditelluride results in decreased phosphorylation of VIM protein] (PMID 21863293)
- Dantrolene inhibits the reaction [diphenylditelluride results in increased phosphorylation of VIM protein] (PMID 21879721)

Effects on cell and tissue processes:
- Dantrolene inhibits the reaction [Antimycin A results in increased apoptotic process], in PC12 Cells (PMID 23868660)
- Dantrolene inhibits the reaction [Ozone results in increased cell death], in Spinal Cord, Neurons, Cells, Cultured (PMID 25193615)
- Dantrolene results in increased detection of oxidative stress, in Liver (PMID 24486436)
- Dantrolene inhibits the reaction [Ozone affects endoplasmic reticulum calcium ion homeostasis], in Spinal Cord, Neurons, Cells, Cultured (PMID 25193615)
- Dantrolene inhibits the reaction [[4-Aminopyridine co-treated with Calcium Chloride] results in increased glutamate secretion], in Cerebral Cortex, Synaptosomes (PMID 33621091)
- typhaneoside promotes the reaction [Dantrolene inhibits the reaction [[4-Aminopyridine co-treated with Calcium Chloride] results in increased glutamate secretion]], in Cerebral Cortex, Synaptosomes (PMID 33621091)
- Dantrolene inhibits the reaction [Phenylephrine results in increased glycogen catabolic process], in Liver (PMID 3028492)
- Dantrolene results in decreased histamine secretion mediated by immunoglobulin, in Peritoneum, Mast Cells, Cells, Cultured (PMID 1713734)
- Dantrolene promotes the reaction [bisphenol A results in increased positive regulation of calcium ion import across plasma membrane], in Testis (PMID 29476780)
- Dantrolene inhibits the reaction [Silicon Dioxide results in increased positive regulation of cytosolic calcium ion concentration], in Pulmonary Artery, Myocytes, Smooth Muscle, Cells, Cultured (PMID 27939335)
- ciproxifan promotes the reaction [Dantrolene inhibits the reaction [4-Aminopyridine results in increased positive regulation of glutamate secretion, neurotransmission]], in Hippocampus, Synaptosomes (PMID 28132918)
- cycloheterophyllin promotes the reaction [Dantrolene inhibits the reaction [4-Aminopyridine results in increased positive regulation of glutamate secretion, neurotransmission]], in Hippocampus, Synaptosomes (PMID 31264847)
- Dantrolene inhibits the reaction [4-Aminopyridine results in increased positive regulation of glutamate secretion, neurotransmission], in Hippocampus, Synaptosomes (PMID 28132918, 31264847)
- Dantrolene inhibits the reaction [triphenyltin affects synaptic transmission, glycinergic], in Spinal Cord, Neurons, Cells, Cultured (PMID 30439410)
